Representative signaling in the AMPK pathway by various AMPK activators
Adenosine monophosphate–activated protein kinase in diabetic nephropathy. Yaeni Kim, et al. Kidney Res Clin Pract. 2016 Jun;35(2):69-77. PMC4919564, F2

Representative signaling in the AMPK pathway by various AMPK activators. Schematic diagram of selected physiological effects of AMPK activators on mitochondrial biogenesis, glucose and lipid metabolism, and antitumor activity.AICAR, 5-aminoimidazole-4-carboxamide ribonucleoside; AMP, adenosine monophosphate; AMPK, 5′ adenosine monophosphate–activated protein kinase; ATP, adenosine triphosphate; CaMKKβ, Ca++/calmodulin-dependent protein kinase kinase β; FoxOs, forkhead transcription factors; LKB1, liver kinase B-1; mTOR, mammalian target of rapamycin; NAD, nicotinamide adenine dinucleotide; NF-κB, nuclear factor kappaB; PGC-1α, peroxisome proliferator–activated receptor-gamma coactivator 1α; SIRT1, silent information regulator T1.

Text mining of the figure suggests these Homo sapiens genes: ADIPOR1, ADIPOR2, MTOR, SIRT1
